Text mining of the figure suggests these Homo sapiens genes: CCN1, CCNA2, PPP3CA, CHUK, PIK3CA, PIK3CB, PIK3CD, PIK3CG, PIK3R3, PIK3R4, PIK3R5, PIK3R6, PIK3R1, PIK3R2, NFKB1, RELA, SYT1, GORASP1, WNK1, AKT1, AKT2, AKT3, IKBKB, IL6

Caption: A schematic model for CCN1-stimulated IL-6 production in hepatocytes. CCN1 stimulates IL-6 production via α6β1/PI3K/Akt/NF-κB signaling pathway in AIH.
Paper: CCN1 Promotes Inflammation by Inducing IL-6 Production via α6β1/PI3K/Akt/NF-κB Pathway in Autoimmune Hepatitis. Renquan Jiang, et al. Front Immunol. 2022;13:810671. PMC9084230, F8
Pathway figure: CCN1 Promotes Inflammation by Inducing IL-6 Production via A6B1/PI3K/Akt/NFKB Pathway in Autoimmune Hepatitis
